EC 2.4.1.294: cyanidin 3-O-galactosyltransferase (BRENDA)
Reaction: UDP-alpha-D-galactose + cyanidin = UDP + cyanidin 3-O-beta-D-galactoside
Class: Transferases > Glycosyltransferases > Hexosyltransferases
Synonyms: CGT, UDP-galactose:cyanidin galactosyltransferase
KEGG pathways: Anthocyanin biosynthesis; Biosynthesis of secondary metabolites; Flavone and flavonol biosynthesis
MetaCyc pathways: acylated cyanidin galactoside biosynthesis; anthocyanidin modification (Arabidopsis); kaempferol diglycoside biosynthesis (pollen-specific); quercetin diglycoside biosynthesis (pollen-specific); rose anthocyanin biosynthesis II (via cyanidin 3-O-beta-D-glucoside); superpathway of anthocyanin biosynthesis (from cyanidin and cyanidin 3-O-glucoside)

Rose, A.; Glassgen, W.E.; Hopp, W.; Seitz, H.U. Purification and characterization of glycosyltransferases involved in anthocyanin biosynthesis in cell-suspension cultures of Daucus carota L. (1996), Planta, 198, 397-403.
Organisms: Daucus carota
Protein: Afghan cultivar carrot; Afghan cultivar
Natural substrates and products: UDP-alpha-D-galactose + cyanidin -> UDP + cyanidin 3-O-beta-D-galactoside
Metals and ions: divalent cations have no influence on the enzyme activity
Localisation: soluble
Source tissue: cell suspension culture
pH optimum: 6.8
Temperature optimum: 23 °C
Purification: native enzyme 526fold by ammonium sulfate fractionation and ultracentrifugation, the enzyme is then separated from the UDP-xylose:cyanidin 3-galactoside xylosyltransferase, CGXT, by anion exchange and affinity chromatography, followed by gel filtation
Names used: CGT; UDP-galactose:cyanidin galactosyltransferase

Liu, Y.; Zhou, B.; Qi, Y.; Liu, C.; Liu, Z.; Ren, X. Biochemical and functional characterization of AcUFGT3a, a galactosyltransferase involved in anthocyanin biosynthesis in the red-fleshed kiwifruit (Actinidia chinensis) (2018), Physiol. Plant., 162, 409-426 .
Organisms: Actinidia chinensis var. chinensis
Protein: F3GT1 (A0A2R6Q8R5)
Substrates and products: recombinant cUFGT3a recognizes only anthocyanidins as substrate but not flavonols. UDP-alpha-D-galactose is preferred over UDP-alpha-D-glucose; UDP-alpha-D-galactose + cyanidin -> UDP + cyanidin 3-O-beta-D-galactoside; UDP-alpha-D-glucose + cyanidin -> UDP + cyanidin 3-O-beta-D-glucoside
Function: physiological function (the expression of UFGT3a is highly consistent with anthocyanin accumulation. Gene silencing in fruit results in delayed red colorations, lower anthocyanin contents and lower expressions of UFGT3a. Transient overexpression of UFGT3a in both Actinidia arguta and green apple fruit results in higher anthocyanin contents and deeper red coloration)
Expression: the expression of UFGT3a is highly consistent with anthocyanin accumulation
Localisation: cytosol; endoplasmic reticulum; nucleus
Source tissue: pericarp
Cloning: expression in Escherichia coli
Names used: F3GT1; UFGT3a

Feng, K.; Xu, Z.S.; Liu, J.X.; Li, J.W.; Wang, F.; Xiong, A.S. Isolation, purification, and characterization of AgUCGalT1, a galactosyltransferase involved in anthocyanin galactosylation in purple celery (Apium graveolens L.) (2018), Planta, 247, 1363-1375 .
Organisms: Apium graveolens
Protein: A0A346XR64
Substrates and products: no donors: UDP-glucose and UDP-xylose; UDP-alpha-D-galactose + cyanidin -> UDP + cyanidin 3-O-beta-D-galactoside; UDP-alpha-D-galactose + kaempferol -> UDP + kaempferol 3-O-beta-D-galactoside; UDP-alpha-D-galactose + peonidin -> UDP + peonidin 3-O-beta-D-galactoside; UDP-alpha-D-galactose + quercetin -> UDP + quercetin 3-O-beta-D-galactoside; UDP-D-galactose + peonidin -> UDP + peonidin 3-O-beta-D-galactoside (26% of the activity compared to cyanidin); UDP-D-galactose + quercetin -> UDP + quercetin 3-O-beta-D-galactoside (25% of the activity compared to cyanidin); UDP-galactose + cyanidin -> UDP + cyanidin 3-O-beta-D-galactoside; UDP-galactose + kaempferol -> UDP + kaempferol 3-O-beta-D-galactoside (reaction of EC 2.4.1.234, 53% of the activity compared to cyanidin)
KM: 0.0092 mM for cyanidin (pH 8.0, 30°C); 0.0092 mM for cyanidin (pH 8.0, 35°C)
kcat: 6.16 s-1 for cyanidin (pH 8.0, 30°C); 6.16 s-1 for cyanidin (pH 8.0, 35°C)
Function: metabolism (the enzyme is involved in anthocyanin galactosylation in Apium graveolens)
Expression: expression levels of UCGalT1 are positively correlated with the total anthocyanin contents in purple and non-purple celery varieties
Subunits: x * 49570, calculated from sequence, x * 55000, SDS-PAGE
pH optimum: 8; 8 (activity with cyanidin and UDP-galactose)
pH range: 7-8.5 (pH 7.0: about 40% of maximal activity, pH 8.5: about 20% of maximal activity, activity with cyanidin and UDP-galactose)
Temperature optimum: 35 °C; 35 °C (activity with cyanidin and UDP-galactose)
Temperature range: 20-45 °C (20°C: about 40% of maximal activity, 45°C: about 60% of maximal activity, activity with cyanidin and UDP-galactose)
Cloning: expressed in Escherichia coli BL21; expression in Escherichia coli
Names used: DP-galactose:cyanidin 3-O-galactosyltransferase; UCGalT1; UDP-galactose:cyanidin 3-O-galactosyltransferase

Xu, Z.; Ma, J.; Wang, F.; Ma, H.; Wang, Q.; Xiong, A. Identification and characterization of DcUCGalT1, a galactosyltransferase responsible for anthocyanin galactosylation in purple carrot (Daucus carota L.) taproots (2016), Sci. Rep., 6, 27356 .
Organisms: Daucus carota
Protein: A0A0G2UEA5
Substrates and products: no donor substrates: UDP-glucose, UDP-xylose; UDP-alpha-D-galactose + cyanidin -> UDP + cyanidin 3-O-beta-D-galactoside; UDP-alpha-D-galactose + kaempferol -> UDP + kaempferol 3-O-beta-D-galactoside; UDP-alpha-D-galactose + pelargonidin -> UDP + pelargonidin 3-O-beta-D-galactoside; UDP-alpha-D-galactose + peonidin -> UDP + peonidin 3-O-beta-D-galactoside; UDP-alpha-D-galactose + quercetin -> UDP + quercetin 3-O-beta-D-galactoside
KM: 0.041 mM for pelargonidin (pH 8.6, 30°C); 0.066 mM for cyanidin (pH 8.6, 30°C); 0.14 mM for peonidin (pH 8.6, 30°C); 0.398 mM for UDP-alpha-D-galactose (cosubstrate cyanidin, pH 8.6, 30°C); 0.75 mM for UDP-alpha-D-galactose (cosubstrate pelargonidin, pH 8.6, 30°C); 1.482 mM for UDP-alpha-D-galactose (cosubstrate peonidin, pH 8.6, 30°C)
Expression: the expression level of UCGalT1 is positively correlated with anthocyanin biosynthesis in carrots
Source tissue: root (taproot)
Subunits: x * 49370, calculated from sequence, x * 55000, SDS-PAGE of recombinant protein including tags
pH optimum: 8.6
Temperature optimum: 30 °C
Cloning: expression in Escherichia coli
Names used: UCGalT1